# tight junction
Organism: Homo sapiens
Source: Zhong2015, type

Members (37):
AJAP1, AJUBA, CLDN1, CLDN10, CLDN11, CLDN12, CLDN14, CLDN15, CLDN16, CLDN17, CLDN18, CLDN19, CLDN2, CLDN20, CLDN22, CLDN23, CLDN3, CLDN4, CLDN5, CLDN6, CLDN7, CLDN8, CLDN9, CYTH1, CYTH2, CYTH3, CYTH4, CYTIP, DSP, DST, ESAM, F11R, JAM2, JAM3, JUP, NECTIN1, POPDC1